Caption: Proposed pathway for d-xylose metabolism in C. crescentus. The reactions shown are based on biochemically confirmed degradation pathways for d-xylose metabolism in pseudomonads (, ). Both d-xylose and l-arabinose produce 2-keto-3-deoxy-pentonate. In the Dahms pathway (), this compound is converted by an aldolase to pyruvate and glycoaldehyde. In an alternative reaction first demonstrated by Weimberg () and confirmed by Watanabe et al. (, ), for l-arabinose degradation in A. brasilense, a dehydratase produces α-ketoglutarate semialdehyde, which is then oxidized to α-ketoglutarate. The genes identified (through mutation) in this work as necessary for growth on d-xylose (Table ) and the enzymes they encode are shown beside the appropriate reaction. The Entner-Doudoroff pathway and alternative reactions used in gluconeogenesis are shown at the upper right. TCA cycle reactions (in the box on the lower left, not shown in detail) are expected to be necessary for both d-xylose and d-glucose metabolism; genes encoding these enzymes were probably not found in this screen because they are also necessary for growth on PYE medium.
Paper: Genetic Analysis of a Novel Pathway for d-Xylose Metabolism in Caulobacter crescentus . Craig Stephens, et al. J Bacteriol. 2007 Mar;189(5):2181-2185. PMC1855722, F1
Pathway figure: Proposed pathway for d-xylose metabolism in C
